# Voltage-dependent P/Q-type calcium channel subunit alpha-1A (CACNA1A, UniProt O00555)

Organism: Homo sapiens

## Function
Voltage-sensitive calcium channels (VSCC) mediate the entry of calcium ions into excitable cells and are also involved in a variety of calcium-dependent processes, including muscle contraction, hormone or neurotransmitter release, gene expression, cell motility, cell division and cell death. The isoform alpha-1A gives rise to P and/or Q-type calcium currents. P/Q-type calcium channels belong to the 'high-voltage activated' (HVA) group and are blocked by the funnel toxin (Ftx) and by the omega-agatoxin- IVA (omega-Aga-IVA). They are however insensitive to dihydropyridines (DHP), and omega-conotoxin-GVIA (omega-CTx-GVIA)